# Deoxyguanosine kinase, mitochondrial (gene DGUOK, UniProt Q16854, HMDBP00766, locus 2p13); also called dGK

Organism: Homo sapiens
Type: enzyme
EC: 2.7.1.113, 2.7.1.76
Location: Mitochondrion
General function: Involved in ATP binding
Specific function: Required for the phosphorylation of several deoxyribonucleosides and certain nucleoside analogs widely employed as antiviral and chemotherapeutic agents.
Domains: dNK (PF01712)

## Reactions
reaction R01967 (experimental data)

## Pathways
Adenine phosphoribosyltransferase deficiency (APRT) (SMP00535); Adenosine Deaminase Deficiency (SMP00144); Adenylosuccinate Lyase Deficiency (SMP00167); AICA-Ribosiduria (SMP00168); Azathioprine Action Pathway (SMP00427); Gout or Kelley-Seegmiller Syndrome (SMP00365); Lesch-Nyhan Syndrome (LNS) (SMP00364); Mercaptopurine Action Pathway (SMP00428); Mitochondrial DNA depletion syndrome (SMP00536); Molybdenum Cofactor Deficiency (SMP00203); Myoadenylate deaminase deficiency (SMP00537); Purine metabolism (map00230); Purine metabolism (map00230); Purine Nucleoside Phosphorylase Deficiency (SMP00210); Thioguanine Action Pathway (SMP00430); Xanthine Dehydrogenase Deficiency (Xanthinuria) (SMP00220); Xanthinuria type I (SMP00512); Xanthinuria type II (SMP00513)

## Associated metabolites
2'-Deoxyguanosine 5'-monophosphate; Deoxyguanosine; Adenosine triphosphate; ADP; Nelarabine (PMID 18035189, 19825456, 20616909, 18516261, 17344466)

## Gene Ontology
Biological process: purine-containing compound salvage; purine nucleobase metabolic process; guanosine metabolic process; purine deoxyribonucleoside metabolic process; protein phosphorylation; negative regulation of neuron projection development; dGTP metabolic process
Cellular component: mitochondrial matrix; cytosol
Function: atp binding; adenyl nucleotide binding; purine nucleoside binding; nucleoside binding; adenyl ribonucleotide binding; transferase activity, transferring phosphorus-containing groups; transferase activity; catalytic activity; binding; phosphotransferase activity, alcohol group as acceptor
Molecular function: ATP binding; deoxyguanosine kinase activity; phosphotransferase activity, alcohol group as acceptor
Process: nucleobase, nucleoside, nucleotide and nucleic acid metabolic process; cellular nitrogen compound metabolic process; nitrogen compound metabolic process; metabolic process

## References
PMID 15489334, PMID 19608861, PMID 8692979, PMID 8706825, PMID 12205643, PMID 15639197